Fmr1 (fragile X messenger ribonucleoprotein 1)
Rattus norvegicus, PhosphoSitePlus regulatory sites

Protein type: Nucleolus; RNA-binding; Translation
UniProt: Q80WE1

Modified sites with a known effect (1):
- S478 phosphorylation: NSEASNAsETESDHR | domain FXMRP1_C_core | process: translation, inhibited | note: Phosphorylated FMR1 suppresses translation of Arc;  Dephosphorylation by PPP2CA is necessary for mGluR-triggered dendritic Arc expression. | PMID 22539853
